# (6S)-6beta-hydroxy-1,4,5,6-tetrahydronicotinamide-adenine-dinucleotide-phosphate hydro-lyase (ATP-hydrolysing; NADPH-forming)
KEGG reaction R10288

[Equation]
ATP + (6S)-6beta-Hydroxy-1,4,5,6-tetrahydronicotinamide-adenine dinucleotide phosphate <=> ADP + Orthophosphate + NADPH

[Compounds]
* ATP (C00002, C10H16N5O13P3)
* NADPH (C00005, C21H30N7O17P3)
* ADP (C00008, C10H15N5O10P2)
* Orthophosphate (C00009, H3PO4)
* (6S)-6beta-Hydroxy-1,4,5,6-tetrahydronicotinamide-adenine dinucleotide phosphate (C04899, C21H32N7O18P3)

[Substrate-product pairs]
* ATP / ADP (RC00002)
* NADPH / (6S)-6beta-Hydroxy-1,4,5,6-tetrahydronicotinamide-adenine dinucleotide phosphate (RC01058)

[Enzymes]
* ATP-dependent NAD(P)H-hydrate dehydratase (EC 4.2.1.93)

[Cross-references]
* RHEA: 32234
